NEU4 (Sialidase-4, Q8WWR8, 1), Homo sapiens

Lipid metabolism enzyme curated in SwissLipids (SLP:000001401). Curated reactions: 8.

- H2O + α-N-acetylneuraminyl-(2→8)-α-N-acetylneuraminyl-(2→3)-β-D-galactosyl-(1→4)-β-D-glucosyl-(1↔1)-ceramide => N-acetylneuraminate + α-N-acetylneuraminyl-(2→3)-β-D-galactosyl-(1→4)-β-D-glucosyl-(1↔1)-ceramide [RHEA:48121]
- α-N-acetylneuraminosyl-(2→3)-β-D-galactosyl-(1→3)-N-acetyl-β-D-galactosaminyl-(1→4)-[α-N-acetylneuraminosyl-(2→3)]-β-D-galactosyl-(1→4)-β-D-glucosyl-(1↔1ʼ)-ceramide + H2O => β-D-galactosyl-(1→3)-β-D-galactosaminyl-(1→4)-[ α-N-acetylneuraminosyl-(2→3)]-β-D-galactosyl-(1→4)-β-D-glucosyl-(1↔1ʼ)-ceramide + N-acetylneuraminate [RHEA:47833]
- Ganglioside GD3 (d18:1) + H2O => N-acetylneuraminate + Ganglioside GM3 (d18:1) [RHEA:48125]
- H2O + Ganglioside GD1a (d18:1) => Ganglioside GM1 (d18:1) + N-acetylneuraminate [RHEA:47857]
- Ganglioside GM2 + H2O => N-acetyl-beta-D-galactosaminyl-(1->4)-beta-D-galactosyl-(1->4)-beta-D-glucosyl-(11')-ceramide + N-acetylneuraminate [RHEA:48173]
- H2O + Ganglioside GM2 (d18:1) => Ganglioside GA2 (d18:1) + N-acetylneuraminate [RHEA:48069]
- α-N-acetylneuraminyl-(2→3)-β-D-galactosyl-(1→4)-β-D-glucosyl-(1↔1)-ceramide + H2O => beta-D-galactosyl-(1->4)-beta-D-glucosyl-(11)-ceramide + N-acetylneuraminate [RHEA:48137]
- Ganglioside GM3 (d18:1) + H2O => Lactosyl ceramide (d18:1(4E)) + N-acetylneuraminate [RHEA:47901]